Pathway figure: Schematic diagram of the forebrain neurocircuitry and peripheral inputs underlying the influences of osmotic and peripheral angiotensin II (Ang II) on sympathetic outflow and the baroreflex
Paper: Acute Effects of Sodium Ingestion on Thirst and Cardiovascular Function. Nina S. Stachenfeld. Curr Sports Med Rep. ;7(4 Suppl):S7-13. PMC2871322, F3
Text mining of the figure suggests these Homo sapiens genes: SON, AVP, LPO, SAMD9L, NTS

Caption: Schematic diagram of the forebrain neurocircuitry and peripheral inputs underlying the influences of osmotic and peripheral angiotensin II (Ang II) on sympathetic outflow and the baroreflex. Similar to mechanisms described for thirst sensation, neurons within the forebrain circumventricular organ, the OVLT, detect changes in plasma osmolality or blood tonicity. This information is relayed onto neurons in the median nucleus (NM) and nucleus of the solitary tract (NTS). Parvoand magnocellular neurons in the paraventricular (PVN) and supraoptic (SON) nuclei within the hypothalamus are then activated, leading to the release of the pressor hormone arginine vasopressin (AVP). These hypothalamic structures (e.g., the SFO) also use an angiotensinergic pathway, meaning they are also directly sensitive to changes in local and peripheral changes in Ang II via AT1 receptors. Arterial baroreflexes located in the carotid sinus and aortic arch sense transient changes in pressure and central volume. Mechanoreceptors sensitive to stretch in the arteries relay information regarding the absolute level and the change in blood pressure to the central nervous system (via the vagus [X] and glossopharyngeal [IX] cranial nerves). Baroreflexes send signals to the NTS, and neurons in the NTS relay the processed input to central sites (LPO and LH, the lateral preoptic nucleus and lateral hypothalamus), which then mediate vagal and sympathetic outflow to the heart and blood vessels. The sympathetic outflow leads to rapid adaptation of local blood vessels to the altered volumes and pressures, causing autonomic neural responses that prevent large fluctuations in blood pressure. In response to blood pressure increases, a key element of sympathoinhibition is the attenuation of the chronic sympathoexcitatory effects of circulating Ang II, as well as other hormones, such as arginine vasopressin and norepinephrine.
